EC 2.1.2.9: methionyl-tRNA formyltransferase (BRENDA) (part 1 of 3)
Reaction: 10-formyltetrahydrofolate + L-methionyl-tRNAfMet = tetrahydrofolate + N-formylmethionyl-tRNAfMet
Class: Transferases > Transferring one-carbon groups > Hydroxymethyl-, formyl- and related transferases
Synonyms: FMT, FMT1, formyl-methionyl transferase, formylmethionyl-transfer ribonucleic synthetase, methionyl ribonucleic formyltransferase, methionyl-transfer ribonucleic transformylase, methionyl-transfer RNA transformylase, methionyl-tRNA formyltransferase, methionyl-tRNA Met formyltransferase, methionyl-tRNA transformylase, methionyl-tRNA-Formyltransferase, methyltransferase, methionyl-transfer ribonucleate, mitochondrial methionyl-tRNA formyltransferase, MTF, MTFMT, N10-formyltetrahydrofolic-methionyl-transfer ribonucleic transformylase
KEGG pathways: Aminoacyl-tRNA biosynthesis; One carbon pool by folate

Protein in Escherichia coli: studied in [Dickerman 1967, Blanquet 1984, Kahn 1980, Guillon 1992, Lee 1991, Samuel 1974, Schmitt 1996, Ramesh 1998, Mayer 2003, Newton 1999b]; lot 15-290 [Giege 1973]; fmt (P23882) [Schmitt 1998, Gite 2000, Mayer 2002, Sinha 2014]; strain DH5AlphaF' [Ramesh 1997]; strains DH5Alpha, Novablue(DE3) pLysS [Li 2000]
Natural substrates and products in Escherichia coli: 10-formyltetrahydrofolate + L-methionyl-tRNAfMet + H2O -> tetrahydrofolate + N-formylmethionyl-tRNAfMet (involved in initiation of protein biosynthesis) [Blanquet 1984, Giege 1973, Kahn 1980, Guillon 1992, Samuel 1974, Ramesh 1997, Li 2000, Ramesh 1998, Gite 2000, Mayer 2002]; 10-formyltetrahydrofolate + L-methionyl-tRNAfMet + H2O -> tetrahydrofolate + N-formylmethionyl-tRNAfMet (keeps in store initiator tRNAfMet for initiation of protein synthesis) [Guillon 1992]; 10-formyltetrahydrofolate + L-methionyl-tRNAfMet + H2O -> tetrahydrofolate + N-formylmethionyl-tRNAfMet (enzyme reaction irreversibly commits methionyl-tRNAfMet to initiation of translation in eubacteria) [Schmitt 1998]; 10-formyltetrahydrofolate + L-methionyl-tRNAfMet + H2O -> tetrahydrofolate + N-formylmethionyl-tRNAfMet (key step in the targeting of initiator tRNA towards the translation start machinery in prokaryotes) [Schmitt 1996]; 10-formyltetrahydrofolate + L-methionyl-tRNAfMet + H2O -> tetrahydrofolate + N-formylmethionyl-tRNAfMet (formyl group provides a positive determinant for IF2, which can select the initiator fMet-tRNA from other tRNAs and a negative determinant, which blocks the binding of EF-Tu to the initiator tRNA) [Mayer 2002]; 10-formyltetrahydrofolate + L-methionyl-tRNAfMet + H2O -> tetrahydrofolate + N-formylmethionyl-tRNAfMet (small effect of overproduction of MRF on activity of chloramphenicol acetyltransferase) [Mayer 2003]; 10-formyltetrahydrofolate + L-methionyl-tRNAfMet -> tetrahydrofolate + N-formylmethionyl-tRNAfMet [Sinha 2014]
Substrates and products in Escherichia coli: 10-formyltetrahydrofolate + L-methionyl-tRNAfMet + H2O -> tetrahydrofolate + N-formylmethionyl-tRNAfMet (formylates methionyl-tRNAfMet from E. coli) [Dickerman 1967, Blanquet 1984, Giege 1973, Kahn 1980, Guillon 1992, Lee 1991]; 10-formyltetrahydrofolate + L-methionyl-tRNAMet <=> tetrahydrofolate + N-formylmethionyl-tRNAMet [Dickerman 1967]; no formylation of deacylated heterogenous or deacylated partially purified methionyl-tRNA [Dickerman 1967]; no formyl group donor: 5,10-methenyltetrahydrofolate [Dickerman 1967, Kahn 1980]; 10-formyltetrahydrofolate + L-methionyl-tRNAfMet <=> tetrahydrofolate + N-formylmethionyl-tRNAfMet [Blanquet 1984, Giege 1973, Kahn 1980, Lee 1991, Ramesh 1997, Li 2000, Ramesh 1998, Gite 2000]; 10-formyltetrahydrofolate + L-methionyl-tRNAfMet + H2O -> tetrahydrofolate + N-formylmethionyl-tRNAfMet (affinity of tRNAfMet for enzyme is improved by aminoacylation) [Blanquet 1984, Kahn 1980]; 10-formyltetrahydrofolate + L-methionyl-tRNAfMet + H2O -> tetrahydrofolate + N-formylmethionyl-tRNAfMet (1.1 mol 10-L-formyltetrahydrofolate is bound per mol monomeric enzyme) [Blanquet 1984, Kahn 1980]; no formylation of methionyl-tRNAmMet [Blanquet 1984, Kahn 1980, Guillon 1992, Samuel 1974, Gite 2000, Mayer 2002]; broad specificity at the level of tRNA binding, formylation of mischarged E. coli tRNAfMet [Blanquet 1984]; 10-formyltetrahydrofolate + L-methionyl-tRNAfMet + H2O -> tetrahydrofolate + N-formylmethionyl-tRNAfMet (specific for methionyl-tRNAfMet, specificity depends exclusively on the nature of tRNA moiety of aminoacylated tRNAfMet) [Giege 1973]; 10-formyltetrahydrofolate + phenylalanyl-tRNAfMet + H2O -> tetrahydrofolate + N-formylphenylalanyl-tRNAfMet (mischarged E. coli tRNAfMet, reduced velocity compared to the formylation of methionyl-tRNAfMet) [Giege 1973]; 10-formyltetrahydrofolate + valyl-tRNAfMet + H2O -> tetrahydrofolate + N-formylvalyl-tRNAfMet (mischarged E. coli tRNAfMet) [Giege 1973, Guillon 1992]; 10-formyltetrahydrofolate + valyl-tRNAfMet + H2O -> tetrahydrofolate + N-formylvalyl-tRNAfMet (reduced velocity compared to the formylation of methionyl-tRNAfMet) [Giege 1973]; no formyl group donor: 5-formyltetrahydrofolate [Kahn 1980]; 10-formyltetrahydrofolate + L-methionyl-tRNAfMet + H2O -> tetrahydrofolate + N-formylmethionyl-tRNAfMet (specificity determinants at the end of the acceptor stem of tRNAfMet) [Guillon 1992, Lee 1991, Ramesh 1998, Gite 2000]; 10-formyltetrahydrofolate + L-methionyl-tRNAfMet + H2O -> tetrahydrofolate + N-formylmethionyl-tRNAfMet (specificity is restricted to methionyl-tRNAfMet) [Guillon 1992, Lee 1991, Samuel 1974, Li 2000, Ramesh 1998, Gite 2000, Mayer 2002]
Substrates and products in Escherichia coli: 10-formyltetrahydrofolate + L-methionyl-tRNAfMet + H2O -> tetrahydrofolate + N-formylmethionyl-tRNAfMet (nucleotide-mutants of tRNAfMet as substrates) [Guillon 1992, Lee 1991]; 10-formyltetrahydrofolate + phenylalanyl-tRNAfMet + H2O -> tetrahydrofolate + N-formylphenylalanyl-tRNAfMet (7fold less efficient formylation than of methionyl-tRNAfMet) [Guillon 1992]; 10-formyltetrahydrofolate + valyl-tRNAfMet + H2O -> tetrahydrofolate + N-formylvalyl-tRNAfMet (130fold less efficient formylation than of methionyl-tRNAfMet) [Guillon 1992]; ATP plus L-methionine and either tRNAmMet or tRNAfMet cannot replace methionyl-tRNAfMet [Samuel 1974]; 10-formyltetrahydrofolate + L-methionyl-tRNAfMet + H2O -> tetrahydrofolate + N-formylmethionyl-tRNAfMet (recognition mechanism of methionyl-tRNAfMet) [Schmitt 1998, Ramesh 1997, Gite 2000]; 10-formyltetrahydrofolate + L-methionyl-tRNAfMet + H2O -> tetrahydrofolate + N-formylmethionyl-tRNAfMet (tRNA substrate binding) [Schmitt 1996, Mayer 2002]; 10-formyltetrahydrofolate + L-methionyl-tRNAfMet + H2O -> tetrahydrofolate + N-formylmethionyl-tRNAfMet (important role of a 16-amino acid insertion loop in enzyme for tRNA recognition) [Ramesh 1997, Ramesh 1998, Gite 2000, Mayer 2002]; mutant tRNAs as poor substrates [Ramesh 1997, Li 2000]; enzyme structure [Ramesh 1997, Li 2000, Ramesh 1998, Gite 2000, Mayer 2002]; 10-formyltetrahydrofolate + L-methionyl-tRNAfMet + H2O -> tetrahydrofolate + N-formylmethionyl-tRNAfMet (invariant Arg-42 within the 16-amino acid insertion loop, residues 34-49, plays a very important role both in steps of substrate binding and in catalysis, Arg-42 makes functional contacts with the determinants in the acceptor stem of the initiator tRNA) [Ramesh 1998]; 10-formyltetrahydrofolate + E. coli L-methionyl-tRNAfMet <=> tetrahydrofolate + E. coli N-formylmethionyl-tRNAfMet [Gite 2000]; 10-formyltetrahydrofolate + L-methionyl-tRNAfMet + H2O -> tetrahydrofolate + N-formylmethionyl-tRNAfMet (role of the linker region between N- and C-terminal domain) [Gite 2000]; 10-formyltetrahydrofolate + L-methionyl-tRNAfMet + H2O -> tetrahydrofolate + N-formylmethionyl-tRNAfMet (C-terminal region is very important for enzyme activity: basic amino acids contribute mostly toward the nonspecific binding and orientation of the tRNA 3'-end toward the catalytic site) [Gite 2000, Mayer 2002]; 10-formyltetrahydrofolate + L-methionyl-tRNAfMet + H2O -> tetrahydrofolate + N-formylmethionyl-tRNAfMet (determinants for formylation are located in the acceptor stem and D-stem of the initiator tRNA, enzyme binds to the tRNA substrate in an induced fit mechanism, tRNA also undergoes induced structural changes during its binding to enzyme) [Mayer 2002]
Substrates and products in Escherichia coli: 10-formyltetrahydrofolate + L-phenylalanyl-tRNAfMet + H2O -> tetrahydrofolate + N-formylphenylalanyl-tRNAfMet (mutant tRNA G34A36 is a good substrate) [Mayer 2003]; 10-formyltetrahydrofolate + L-methionyl-tRNAfMet + H2O -> tetrahydrofolate + N-formylmethionyl-tRNAfMet [Newton 1999b]; 10-formyltetrahydrofolate + L-methionyl-tRNAfMet -> tetrahydrofolate + N-formylmethionyl-tRNAfMet (Escherichia coli tRNA2fMet) [Sinha 2014]
Cofactors in Escherichia coli: 10-formyltetrahydrofolate [Dickerman 1967, Giege 1973, Guillon 1992, Lee 1991, Samuel 1974, Sinha 2014]; no cofactors: ribonucleotide mono- or triphosphates [Dickerman 1967, Samuel 1974]; no cofactors: ATP, GTP [Dickerman 1967]; tetrahydrofolate [Dickerman 1967, Blanquet 1984, Giege 1973, Kahn 1980, Guillon 1992, Lee 1991, Samuel 1974]; 10-formyltetrahydrofolate (1.1 mol 10-L-formyltetrahydrofolate is bound per mol monomeric enzyme) [Blanquet 1984, Kahn 1980]
Metals and ions in Escherichia coli: Ca2+ (can partially replace Mg2+) [Dickerman 1967]; K+ (can partially replace Mg2+) [Dickerman 1967]; Mg2+ (requirement) [Dickerman 1967, Kahn 1980, Samuel 1974]; Mg2+ (optimal concentration: 30 mM) [Dickerman 1967, Samuel 1974]; Na+ (activates, can partially replace Mg2+) [Dickerman 1967]; NH4+ (activates, can partially replace Mg2+) [Dickerman 1967]; K+ (activity is maximum in presence of 7 mM MgCl2 and 150 mM KCl) [Blanquet 1984]; Mg2+ (activity is maximum in presence of 7 mM MgCl2 and 150 mM KCl) [Blanquet 1984]; K+ (requirement, maximum activity at 10 mM Mg2+ and 150 mM KCl) [Kahn 1980]; Mg2+ (maximum activity at 10 mM Mg2+ and 150 mM KCl) [Kahn 1980]; Mg2+ (required) [Sinha 2014]
Activators (+) in Escherichia coli: not stimulated by ATP or GTP [Samuel 1974]
Inhibitors (-) in Escherichia coli: tRNAfMet (non-aminoacylated tRNAfMet is a competitive inhibitor) [Giege 1973, Samuel 1974]; E. coli A19 enzyme is not inhibited by uncharged tRNAmMet and tRNAfMet from E. coli K12 or Streptococcus faecalis [Samuel 1974]
KM in Escherichia coli: 0.01 mM for L-methionyl-tRNAMet [Dickerman 1967]; 0.0133 mM for 10-formyltetrahydrofolate [Dickerman 1967]; 0.00035 mM for L-methionyl-tRNAfMet [Blanquet 1984, Kahn 1980]; 0.0135 mM for 10-formyltetrahydrofolate [Blanquet 1984, Kahn 1980]; 0.0006 mM for L-methionyl-tRNAfMet [Giege 1973]; 0.0013 mM for phenylalanyl-tRNAfMet [Giege 1973]; 0.0014 mM for valyl-tRNAfMet [Giege 1973]; kinetic parameters of the formylation of various mutant methionyl-tRNAs [Guillon 1992, Lee 1991]; 0.0017 mM for L-methionyl-tRNAfMet [Lee 1991]; values for wild-type and mutant enzyme with wild-type and mutant initiator tRNAs [Ramesh 1997, Ramesh 1998]; 0.00056 mM for L-methionyl-tRNAfMet [Ramesh 1997]; 0.00051 mM for L-methionyl-tRNAfMet (wild-type enzyme) [Li 2000]; 0.00072 mM for L-methionyl-tRNAfMet (G178E mutant enzyme) [Li 2000]; 0.00054 mM for L-methionyl-tRNAfMet (wild-type enzyme) [Ramesh 1998]; 0.00066 mM for L-methionyl-tRNAfMet (G41R mutant enzyme) [Ramesh 1998]; 0.00102 mM for L-methionyl-tRNAfMet (G41K mutant enzyme) [Ramesh 1998]; 0.00121 mM for L-methionyl-tRNAfMet (R38K mutant enzyme) [Ramesh 1998]; 0.00162 mM for L-methionyl-tRNAfMet (G41L mutant enzyme) [Ramesh 1998]; 0.003 mM for L-methionyl-tRNAfMet (G41D mutant enzyme) [Ramesh 1998]; 0.00324 mM for L-methionyl-tRNAfMet (R38L mutant enzyme) [Ramesh 1998]; 0.00834 mM for L-methionyl-tRNAfMet (G41R/R42L double mutant enzyme) [Ramesh 1998]; 0.00866 mM for L-methionyl-tRNAfMet (R42K mutant enzyme) [Ramesh 1998]; 0.009 mM for L-methionyl-tRNAfMet (R42L mutant enzyme) [Ramesh 1998]; 0.0096 mM for L-methionyl-tRNAfMet (R42Q mutant enzyme) [Ramesh 1998]; values for several mutant enzymes in the linker region and C-terminal domain [Gite 2000]; 0.0005 mM for E. coli L-methionyl-tRNAfMet [Gite 2000]; 0.0037 mM for L-methionyl-tRNAfMet (MTFDeltaC20) [Gite 2000]; 0.00119 mM for tRNAfMet (pH 7.5) [Newton 1999b]; Michaelis-Menten kinetics of wild-type and mutant enzymes [Sinha 2014]; 0.00051 mM for L-methionyl-tRNAfMet (Escherichia coli tRNA2fMet, pH 7.6, 37°C, wild-type enzyme) [Sinha 2014]; 0.00107 mM for L-methionyl-tRNAfMet (Escherichia coli tRNA2fMet, pH 7.6, 37°C, mutant A172L) [Sinha 2014]; 0.00587 mM for L-methionyl-tRNAfMet (Escherichia coli tRNA2fMet, pH 7.6, 37°C, mutant A89L) [Sinha 2014]
kcat in Escherichia coli: 20 s-1 for L-methionyl-tRNAfMet [Blanquet 1984]; 20 s-1 for L-methionyl-tRNAfMet (+ 10-formyltetrahydrofolate) [Kahn 1980]; kinetic parameters of the formylation of various mutant methionyl-tRNAs [Guillon 1992]; values for wild-type and mutant enzyme with wild-type and mutant initiator tRNAs [Ramesh 1997, Ramesh 1998]; 41.5 s-1 for L-methionyl-tRNAfMet [Ramesh 1997]; 8.9 s-1 for L-methionyl-tRNAfMet (G178E mutant enzyme) [Li 2000]; 13.9 s-1 for L-methionyl-tRNAfMet (wild-type enzyme) [Li 2000]; 0.45 s-1 for L-methionyl-tRNAfMet (G41R/R42L double mutant enzyme) [Ramesh 1998]; 0.483 s-1 for L-methionyl-tRNAfMet (R42L mutant enzyme) [Ramesh 1998]; 3.1 s-1 for L-methionyl-tRNAfMet (R42Q mutant enzyme) [Ramesh 1998]; 8.27 s-1 for L-methionyl-tRNAfMet (R38L mutant enzyme) [Ramesh 1998]; 11.4 s-1 for L-methionyl-tRNAfMet (G41R mutant enzyme) [Ramesh 1998]; 14.6 s-1 for L-methionyl-tRNAfMet (G41K mutant enzyme) [Ramesh 1998]; 27.7 s-1 for L-methionyl-tRNAfMet (R42K mutant enzyme) [Ramesh 1998]; 31.5 s-1 for L-methionyl-tRNAfMet (G41L mutant enzyme) [Ramesh 1998]; 33 s-1 for L-methionyl-tRNAfMet (G41D mutant enzyme) [Ramesh 1998]; 39.1 s-1 for L-methionyl-tRNAfMet (wild-type enzyme) [Ramesh 1998]; 46.3 s-1 for L-methionyl-tRNAfMet (R38K mutant enzyme) [Ramesh 1998]; values for several mutant enzymes in the linker region and C-terminal domain [Gite 2000]; 0.2 s-1 for L-methionyl-tRNAfMet (MTFDeltaC20) [Gite 2000]; 37.3 s-1 for L-methionyl-tRNAfMet (wild-type enzyme) [Gite 2000]
Specific activity in Escherichia coli: 1.14 µmol/min/mg [Dickerman 1967]; 35.4 µmol/min/mg [Blanquet 1984, Kahn 1980]; 0.53 µmol/min/mg [Samuel 1974]
Function in Escherichia coli: malfunction (mutations of conserved enzyme residues affect enzyme activity and lead to poor formylation of mitochondrial methionyl-tRNA and thereby reduced mitochondrial translation efficiency, causing Leigh syndrome) [Sinha 2014]; physiological function (N-formylation of initiator methionyl-tRNA (Met-tRNAMet) by methionyl-tRNA formyltransferase is important for translation initiation in bacteria, mitochondria, and chloroplasts) [Sinha 2014]
Localisation in Escherichia coli: cytoplasm [Dickerman 1967, Blanquet 1984, Giege 1973, Kahn 1980, Samuel 1974]
Variants in Escherichia coli: G41D (no suppressor mutation, mutant is stably overproduced in Escherichia coli CA274) [Ramesh 1997]; G41K (suppressor mutation within a 16-amino acid insertion, compensates for the formylation defect of a U35A36/G72G73 mutant initiator tRNA, lacking a critical determinant in the acceptor stem) [Ramesh 1997]; G41L (no suppressor mutation, mutant is stably overproduced in Escherichia coli CA274) [Ramesh 1997]; G41Q (no suppressor mutation, mutant is stably overproduced in Escherichia coli CA274) [Ramesh 1997]; G41R (suppressor mutation within a 16-amino acid insertion, compensates for the formylation defect of a U35A36/G72G73 mutant initiator tRNA, lacking a critical determinant in the acceptor stem) [Ramesh 1997]; A55T (no suppressor mutation) [Li 2000]; G178D (suppressor mutation, compensates for the formylation defect of a mutant elongator lysine-tRNAmMet, it compensates for lysine that is attached to the tRNA, G178D, G178K and G178L are progressively weaker suppressors than G178E) [Li 2000]; G178E (suppressor mutation, compensates for the formylation defect of a mutant elongator lysine-tRNAmMet, G178D, G178K and G178L are progressively weaker suppressors) [Li 2000]; G178K (suppressor mutation, compensates for the formylation defect of a mutant elongator lysine-tRNAmMet, G178D, G178K and G178L are progressively weaker suppressors than G178E) [Li 2000]; G178L (suppressor mutation, compensates for the formylation defect of a mutant elongator lysine-tRNAmMet, G178D, G178K and G178L are progressively weaker suppressors than G178E) [Li 2000]; G41D (mutant enzyme with decreased activity) [Ramesh 1998]; G41K (mutant enzyme with decreased activity) [Ramesh 1998]; G41L (mutant enzyme with decreased activity) [Ramesh 1998]; G41R (G41R/R42L double mutant with low activity, G41R: decreased activity) [Ramesh 1998]; R38K (mutant enzyme with 2.2fold increased Km, no effect on kcat) [Ramesh 1998]; R38L (mutant enzyme with up to 12fold lower specific activity, 6fold increased Km and 5fold decreased kcat) [Ramesh 1998]; R42K (mutant enzyme with lower activity, 16fold increased Km) [Ramesh 1998]; R42L (single mutant and G41R/R42L double mutant with low activity, R42L: 17fold increased Km and 79fold decreased kcat) [Ramesh 1998]; R42Q (mutant enzyme with lower activity, 16-17fold increased Km) [Ramesh 1998]; several C-terminal deletion mutants and substitution mutants in the linker region between the C- and N-terminal domain and the C-terminal domain [Gite 2000]
Variants in Escherichia coli: A172L (site-directed mutagenesis, the mutation causes a 6fold decrease in enzyme activity compared to wild-type, the Vmax/Km of the mutant is about 4fold lower than that of the wild-type enzyme) [Sinha 2014]; A172S (site-directed mutagenesis, the mutation does not significantly affect the enzyme activity) [Sinha 2014]; A89L (site-directed mutagenesis, the Vmax/Km of the mutant is about 144fold lower than that of the wild-type enzyme) [Sinha 2014]; A89S (site-directed mutagenesis, the mutation does not significantly affect the enzyme activity) [Sinha 2014]
Subunits in Escherichia coli: monomer (1 * 32000, SDS-PAGE) [Blanquet 1984, Kahn 1980]; monomer (1 * 32000) [Guillon 1992]
Molecular weight in Escherichia coli: 25000 Da (high speed equilibrium sedimentation) [Dickerman 1967]; 32000 Da (1 * 32000, SDS-PAGE) [Blanquet 1984, Kahn 1980]; 33000 Da (sedimentation equilibrium method, gel filtration, small-angle neutron scattering) [Blanquet 1984]; 30000 Da (sedimentation equilibrium method) [Kahn 1980]; 34000 Da (gel filtration, small-angle neutron scattering) [Kahn 1980]; 32000 Da (1 * 32000) [Guillon 1992]
pH optimum in Escherichia coli: 7.5 (with abrupt decrease of reaction rate below pH 7.0) [Dickerman 1967]; 7.6 (assay at) [Sinha 2014]
pH range in Escherichia coli: 6.8-8.4 (about 60% of maximal activity at pH 6.8 and 8.4) [Dickerman 1967]; 7 (below: rapid decrease in reaction rate) [Dickerman 1967]
Temperature optimum in Escherichia coli: 37 °C (assay at) [Dickerman 1967, Blanquet 1984, Giege 1973, Lee 1991, Ramesh 1998, Sinha 2014]; 25 °C (assay at) [Blanquet 1984, Kahn 1980, Guillon 1992]; 30 °C (assay at) [Samuel 1974]
Stability in Escherichia coli: EDTA or 2-mercaptoethanol stabilizes [Blanquet 1984]; high ionic strength, e.g. 150 mM KCl stabilizes and prevents adsorption to glassware [Blanquet 1984, Kahn 1980]
Storage in Escherichia coli: -20°C, 1 month, 30% loss of activity [Dickerman 1967]; -15°C, 20 mM imidazole-HCl buffer, pH 7.6, 0.1 mM EDTA, 10 mM 2-mercaptoethanol, 50% glycerol, 150 mM KCl, several months, stable [Blanquet 1984]; 25°C, 20 mM imidazole-HCl buffer, pH 7.6, 0.1 mM EDTA, 10 mM 2-mercaptoethanol, 150 mM KCl, 2 days, stable [Blanquet 1984, Kahn 1980]; -20°C, 20 mM imidazole-HCl buffer, pH 7.6, 0.1 mM EDTA, 10 mM 2-mercaptoethanol, 50% glycerol, 150 mM KCl, 6 months, stable [Kahn 1980]; -20°C, 20 mM imidazole, 10 mM 2-mercaptoethanol, 50% glycerol, 150 mM KCl, stable [Ramesh 1998]; -20°C, 20 mM imidazole, pH 7.5, 10 mM 2-mercaptoethanol, 50% glycerol, 150 mM KCl, 2-4 months, stable [Ramesh 1998]
Organic solvents in Escherichia coli: Glycerol (50%, stable to) [Blanquet 1984]
Crystal structure in Escherichia coli: crystal structure of enzyme complexed with formylmethionyl-tRNAfMet [Schmitt 1998, Li 2000, Gite 2000, Mayer 2002]
Cloning in Escherichia coli: fmt gene encoding MTF is cloned and sequenced, expression in Escherichia coli JM109 as His6-tagged enzyme [Ramesh 1997]; wild-type and mutant fmt gene encoding MTF is cloned, overexpression of wild-type enzyme in Escherichia coli Novablue [Li 2000]; expression of wild-type and of R42K, R42L and G41R/R42L mutant enzymes in Escherichia coli JM109 as His6-tagged proteins [Ramesh 1998]; gene encoding MTF is cloned and sequenced, expression of wild-type and mutant enzymes in Escherichia coli [Gite 2000]
Purification in Escherichia coli: over 1500fold purification [Dickerman 1967]; affinity chromatography on Sepharose-bound tRNA [Blanquet 1984, Kahn 1980]; 10000fold purification [Kahn 1980]; purification of wild-type enzyme and G41R, G41K mutant enzymes [Ramesh 1997]; 14fold purification of recombinant wild-type enzyme, overexpressed in Escherichia coli Novablue, purification of His-tagged G178E mutant enzyme [Li 2000]; purification of wild-type and of R42K, R42L and G41R/R42L mutant recombinant enzymes, expressed in Escherichia coli JM109 [Ramesh 1998]; purification of His-tagged wild-type and C-terminal deletion mutant recombinant enzymes, expressed in Escherichia coli [Gite 2000]
Names used in Escherichia coli: MTF [Mayer 2003, Sinha 2014]; mitochondrial methionyl-tRNA formyltransferase [Sinha 2014]

Protein in Saccharomyces cerevisiae: studied in [Halbreich 1971, Franco 2019]; strains CMY214, W303, YPALS, DBY2057 [Vial 2003]; FMT1 (P32785) [Williams 2007]; lacking fmt [Lee 2009]
Natural substrates and products in Saccharomyces cerevisiae: mitochondrial protein synthesis [Halbreich 1971]; 10-formyltetrahydrofolate + L-methionyl-tRNAfMet + H2O -> tetrahydrofolate + N-formylmethionyl-tRNAfMet (initiation of protein synthesis in mitochondria) [Vial 2003]; 10-formyltetrahydrofolate + L-methionyl-tRNAfMet + H2O -> tetrahydrofolate + N-formylmethionyl-tRNAfMet (the dispensable mitochondrial methionyl-tRNAformyltransferase, Fmt1p, is essential for respiratory growth in the absence of Rsm28p) [Williams 2007]; 10-formyltetrahydrofolate + L-methionyl-tRNAfMet -> tetrahydrofolate + N-formylmethionyl-tRNAfMet [Franco 2019]
Substrates and products in Saccharomyces cerevisiae: formylates mitochondrial methionyl-tRNAfMet from yeast, low-level activity with yeast cytoplasmic and E. coli tRNA [Halbreich 1971]; 10-formyltetrahydrofolate + E. coli L-isoleucyl-tRNAfMet <=> tetrahydrofolate + E. coli N-formylisoleucyl-tRNAfMet [Vial 2003]; 10-formyltetrahydrofolate + E. coli L-methionyl-tRNAfMet <=> tetrahydrofolate + E. coli N-formylmethionyl-tRNAfMet [Vial 2003]; 10-formyltetrahydrofolate + E. coli L-methionyl-tRNAfMet <=> tetrahydrofolate + N-formylmethionyl-tRNAfMet [Vial 2003]; 10-formyltetrahydrofolate + E. coli L-valyl-tRNAfMet <=> tetrahydrofolate + E. coli N-formylvalyl-tRNAfMet [Vial 2003]; 10-formyltetrahydrofolate + E. coli L-valyl-tRNAfMet <=> tetrahydrofolate + N-formylvalyl-tRNAfMet [Vial 2003]; 10-formyltetrahydrofolate + isoleucyl-tRNAfMet + H2O -> tetrahydrofolate + N-formylisoleucyl-tRNAfMet (mischarged E. coli tRNAfMet) [Vial 2003]; 10-formyltetrahydrofolate + isoleucyl-tRNAfMet + H2O -> tetrahydrofolate + N-formylisoleucyl-tRNAfMet (250fold reduced catalytic efficiency compared with methionyl-tRNAfMet) [Vial 2003]; 10-formyltetrahydrofolate + L-isoleucyl-tRNAfMet <=> tetrahydrofolate + N-formylisoleucyl-tRNAfMet [Vial 2003]; 10-formyltetrahydrofolate + L-methionyl-tRNAfMet + H2O -> tetrahydrofolate + N-formylmethionyl-tRNAfMet (formylates yeast mitochondrial methionyl-tRNAfMet, specific for initiator tRNAs) [Vial 2003]; 10-formyltetrahydrofolate + L-methionyl-tRNAfMet + H2O -> tetrahydrofolate + N-formylmethionyl-tRNAfMet (formylates methionyl-tRNAfMet from E. coli) [Vial 2003]; 10-formyltetrahydrofolate + L-methionyl-tRNAfMet + H2O -> tetrahydrofolate + N-formylmethionyl-tRNAfMet (enzyme recognizes nucleotidic features in the acceptor stem of mitochondrial initiator tRNA, recognition mechanism) [Vial 2003]; 10-formyltetrahydrofolate + valyl-tRNAfMet + H2O -> tetrahydrofolate + N-formylvalyl-tRNAfMet (mischarged E. coli tRNAfMet) [Vial 2003]; 10-formyltetrahydrofolate + valyl-tRNAfMet + H2O -> tetrahydrofolate + N-formylvalyl-tRNAfMet (25fold reduced catalytic efficiency compared with methionyl-tRNAfMet) [Vial 2003]; mutant tRNAs as poor substrates [Vial 2003]; 10-formyltetrahydrofolate + L-methionyl-tRNAfMet + H2O -> tetrahydrofolate + N-formylmethionyl-tRNAfMet [Williams 2007]
KM in Saccharomyces cerevisiae: kinetic parameters of the formylation of various mutant methionyl-tRNAs [Vial 2003]; 0.0003 mM for E. coli L-methionyl-tRNAfMet [Vial 2003]; 0.0003 mM for E. coli L-isoleucyl-tRNAfMet [Vial 2003]; 0.0005 mM for E. coli L-valyl-tRNAfMet [Vial 2003]
kcat in Saccharomyces cerevisiae: kinetic parameters of the formylation of various mutant methionyl-tRNAs [Vial 2003]; 0.0005 s-1 for L-isoleucyl-tRNAfMet [Vial 2003]; 0.009 s-1 for L-valyl-tRNAfMet [Vial 2003]; 0.13 s-1 for E. coli L-methionyl-tRNAfMet [Vial 2003]
Function in Saccharomyces cerevisiae: malfunction (despite deletion of gene for methionyl-tRNA still initiation of mitochondrial protein syntesis by nonformylatet Met-tRNA) [Lee 2009]; physiological function (influence on protein synthesis in mitochondria and chloroplasts by producing a formylated initiator methionyl-tRNA) [Lee 2009]
Localisation in Saccharomyces cerevisiae: mitochondrion [Halbreich 1971, Vial 2003, Williams 2007, Lee 2009]
Variants in Saccharomyces cerevisiae: mutation analysis shows that methionyl-tRNA-formyltransferase Fmt1p, is essential for respiratory growth in the absence of mitochondrial ribosomal protein Rsm28p [Williams 2007]; deltafmt1 (in combination with mutation of AEP3, a gene encodes for a peripheral mitochondrial inner membrane protein, respiratory defect) [Lee 2009]
Temperature optimum in Saccharomyces cerevisiae: 33 °C (assay at) [Halbreich 1971]
Cloning in Saccharomyces cerevisiae: cloning and expression of the gene encoding mitochondrial enzyme in Escherichia coli Pal13Tr-pMAF and in yeast, several strains lacking gene exhibit in minimal medium a thermosensitive respiratory growth and a slower growth rate [Vial 2003]
Purification in Saccharomyces cerevisiae: purification of recombinant enzyme, expressed in Escherichia coli [Vial 2003]
Names used in Saccharomyces cerevisiae: FMT1 [Williams 2007, Lee 2009]; methionyl-tRNA-Formyltransferase [Williams 2007]; methionyl-tRNA formyltransferase [Lee 2009]; Fmt1p [Franco 2019]

References:
[Dickerman 1967] Dickerman, H.W.; Steers, E.; Redfield, B.G.; Weissbach, H. Methionyl soluble ribonucleic acid transformylase. I. Purification and partial characterization (1967), J. Biol. Chem., 242, 1522-1525.
[Blanquet 1984] Blanquet, S.; Dessen, P.; Kahn, D. Properties and specificity of methionyl-tRNAfMet formyltransferase from Escherichia coli (1984), Methods Enzymol., 106, 141-152.
[Giege 1973] Giege, R.; Ebel, J.P.; Clarke, B.F.C. Formylation of mischarged E. coli tRNA Met f (1973), FEBS Lett., 30, 291-295.
[Kahn 1980] Kahn, D.; Fromant, M.; Fayat, G.; Dessen, P.; Blanquet, S. Methionyl-transfer-RNA transformylase from Escherichia coli. Purification and characterisation (1980), Eur. J. Biochem., 105, 489-497.
[Guillon 1992] Guillon, J.M.; Meinnel, T.; Mechulam, Y.; Lazennec, C.; Blanquet, S.; Fayat, G. Nucleotides of tRNA governing the specificity of Escherichia coli methionyl-tRNA(fMet) formyltransferase (1992), J. Mol. Biol., 224, 359-367.
[Lee 1991] Lee, C.P.; Seong, B.L.; RajBhandary, U.L. Structural and sequence elements important for recognition of Escherichia coli formylmethionine tRNA by methionyl-tRNA transformylase are clustered in the acceptor stem (1991), J. Biol. Chem., 266, 18012-18017.
[Samuel 1974] Samuel, C.E.; Rabinowitz, J.C. Initiation of protein synthesis by folate-sufficient and folate-deficient Streptococcus faecalis R: Partial purification and properties of methionyl-transfer ribonucleic acid synthetase and methionyl-transfer ribonucleic acid formyltransferase (1974), J. Bacteriol., 118, 21-31.
[Halbreich 1971] Halbreich, A.; Rabinowitz, M. Isolation of Saccharomyces cerevisiae mitochondrial formyltetrahydrofolic acid:methionyl-tRNA transformylase and the hybridization of mitochondrial fMet-tRNA with mitochondrial DNA (1971), Proc. Natl. Acad. Sci. USA, 68, 294-298.
[Schmitt 1998] Schmitt, E.; Panvert, M.; Blanquet, S.; Mechulam, Y. Crystal structure of methionyl-tRNAfMet transformylase complexed with the initiator formyl-methionyl-tRNA (1998), EMBO J., 17, 6819-6826.
[Schmitt 1996] Schmitt, E.; Blanquet, S.; Mechulam, Y. Structure of crystalline Escherichia coli methionyl-tRNAMet formyltransferase: Comparison with glycinamide ribonucleotide formyltransferase (1996), EMBO J., 15, 4749-4758.
[Ramesh 1997] Ramesh, V.; Gite, S.; Li, Y.; RajBhandary, U.L. Suppressor mutations in Escherichia coli methionyl-tRNA formyltransferase: Role of a 16-amino acid insertion module in initiator tRNA recognition (1997), Proc. Natl. Acad. Sci. USA, 94, 13524-13529.
[Li 2000] Li, Y.; Ramesh, V.; Mangroo, D.; Taneja, C.; RajBhandary, U.L. Suppressor mutations in Escherichia coli methionyl-tRNA formyltransferase that compensate for the formylation defect of a mutant tRNA aminoacylated with lysine (2000), Biochemistry, 39, 8039-8046.
[Ramesh 1998] Ramesh, V.; Gite, S.; RajBhandary, U.L. Functional interaction of an arginine conserved in the sixteen amino acid insertion module of Escherichia coli methionyl-tRNA formyltransferase with determinants for formylation in the initiator tRNA (1998), Biochemistry, 37, 15925-15932.
[Gite 2000] Gite, S.; Li, Y.; Ramesh, V.; RajBhandary, U.L. Escherichia coli methionyl-tRNA formyltransferase: Role of amino acids conserved in the linker region and in the C-terminal domain on the specific recognition of the initiator tRNA (2000), Biochemistry, 39, 2218-2226.
[Vial 2003] Vial, L.; Gomez, P.; Panvert, M.; Schmitt, E.; Blanquet, S.; Mechulam, Y. Mitochondrial methionyl-tRNAfMet formyltransferase from Saccharomyces cerevisiae: Gene disruption and tRNA substrate specificity (2003), Biochemistry, 42, 932-939.
[Mayer 2002] Mayer, C.; RajBhandary, U.L. Conformational change of Escherichia coli initiator methionyl-tRNAfMet upon binding to methionyl-tRNA formyl transferase (2002), Nucleic Acids Res., 30, 2844-2850.
[Mayer 2003] Mayer, C.; Kohrer, C.; Kenny, E.; Prusko, C.; RajBhandary, U.L. Anticodon sequence mutants of Escherichia coli initiator tRNA: effects of overproduction of aminoacyl-tRNA synthetases, methionyl-tRNA formyltransferase, and initiation factor 2 on activity in initiation (2003), Biochemistry, 42, 4787-4799.
[Newton 1999b] Newton, D.T.; Niemkiewicz, M.; Lo, R.Y.; Mangroo, D. Recognition of the initiator tRNA by the Pseudomonas aeruginosa methionyl-tRNA formyltransferase: importance of the base-base mismatch at the end of the acceptor stem (1999), FEMS Microbiol. Lett., 178, 289-298.
[Williams 2007] Williams, E.H.; Butler, C.A.; Bonnefoy, N.; Fox, T.D. Translation initiation in Saccharomyces cerevisiae mitochondria: functionalinteractions among mitochondrial ribosomal protein Rsm28p, initiation factor 2, methionyl-tRNA-formyltransferase and novel protein Rmd9p (2007), Genetics, 175, 1117-1126.
[Lee 2009] Lee, C.; Tibbetts, A.S.; Kramer, G.; Appling, D.R. Yeast AEP3p is an accessory factor in initiation of mitochondrial translation (2009), J. Biol. Chem., 284, 34116-34125.
[Sinha 2014] Sinha, A.; Koehrer, C.; Weber, M.H.; Masuda, I.; Mootha, V.K.; Hou, Y.M.; RajBhandary, U.L. Biochemical characterization of pathogenic mutations in human mitochondrial methionyl-tRNA formyltransferase (2014), J. Biol. Chem., 289, 32729-32741.
[Franco 2019] Franco, L.V.R.; Moda, B.S.; Soares, M.A.K.M.; Barros, M.H. Msc6p is required for mitochondrial translation initiation in the absence of formylated Met-tRNAfMet (2019), FEBS J., 286, 1407-1419 .